Organism: Escherichia coli K-12 MG1655
Source: ECMDB

Proteins:
1-deoxy-D-xylulose 5-phosphate reductoisomerase (dxr, b0173, P45568); 1-deoxy-D-xylulose-5-phosphate synthase (dxs, b0420, P77488); 2-C-methyl-D-erythritol 2,4-cyclodiphosphate synthase (ispF, b2746, P62617); 2-C-methyl-D-erythritol 4-phosphate cytidylyltransferase (ispD, b2747, Q46893); 4-diphosphocytidyl-2-C-methyl-D-erythritol kinase (ispE, b1208, P62615); 4-hydroxy-3-methylbut-2-en-1-yl diphosphate synthase (ispG, b2515, P62620); 4-hydroxy-3-methylbut-2-enyl diphosphate reductase (ispH, b0029, P62623); Geranyltranstransferase (ispA, b0421, P22939); Isopentenyl-diphosphate Delta-isomerase (idi, b2889, Q46822); Octaprenyl-diphosphate synthase (ispB, b3187, P0AD57); Undecaprenyl pyrophosphate synthase (uppS, b0174, P60472)

Metabolites:
1-Deoxy-D-xylulose 5-phosphate; 1-Hydroxy-2-methyl-2-(E)-butenyl 4-diphosphate; 2-C-Methyl-D-erythritol-2,4-cyclodiphosphate; 2-Phospho-4-(cytidine 5'-diphospho)-2-C-methyl-D-erythritol; 4-(Cytidine 5'-diphospho)-2-C-methyl-D-erythritol; ADP; Adenosine triphosphate; Carbon dioxide; Cytidine monophosphate; Cytidine triphosphate; D-Glyceraldehyde 3-phosphate; Dimethylallylpyrophosphate; FAD; Farnesyl pyrophosphate; Geranyl-PP; Hydrogen ion; Isopentenyl pyrophosphate; Magnesium; Manganese; NADH; NADP; NADPH; Octaprenyl diphosphate; Pyrophosphate; Water; Zinc

Reactions of these enzymes among the pathway's metabolites:
1. D-Glyceraldehyde 3-phosphate + Hydrogen ion => Carbon dioxide + 1-Deoxy-D-xylulose 5-phosphate; enzyme: 1-deoxy-D-xylulose-5-phosphate synthase (dxs)
2. D-Glyceraldehyde 3-phosphate <=> 1-Deoxy-D-xylulose 5-phosphate; enzyme: 1-deoxy-D-xylulose-5-phosphate synthase (dxs)
3. 4-(cytidine 5'-diphospho)-2-C-methyl-D-erythritol + Adenosine triphosphate + 4-(Cytidine 5'-diphospho)-2-C-methyl-D-erythritol => Adenosine diphosphate + Hydrogen ion + 2-phospho-4-(cytidine 5'-diphospho)-2-C-methyl-D-erythritol + ADP + 2-Phospho-4-(cytidine 5'-diphospho)-2-C-methyl-D-erythritol; enzyme: 4-diphosphocytidyl-2-C-methyl-D-erythritol kinase (ispE)
4. 2-phospho-4-(cytidine 5'-diphospho)-2-C-methyl-D-erythritol + 2-Phospho-4-(cytidine 5'-diphospho)-2-C-methyl-D-erythritol => Cytidine monophosphate + 2-C-Methyl-D-erythritol-2,4-cyclodiphosphate; enzyme: 2-C-methyl-D-erythritol 2,4-cyclodiphosphate synthase (ispF)
5. 2-Phospho-4-(cytidine 5'-diphospho)-2-C-methyl-D-erythritol => Cytidine monophosphate; enzyme: 2-C-methyl-D-erythritol 2,4-cyclodiphosphate synthase (ispF)
6. 4-(cytidine 5'-diphospho)-2-C-methyl-D-erythritol + Adenosine triphosphate => Adenosine diphosphate + Hydrogen Ion + 2-phospho-4-(cytidine 5'-diphospho)-2-C-methyl-D-erythritol; enzyme: 4-diphosphocytidyl-2-C-methyl-D-erythritol kinase (ispE)
7. 1-Hydroxy-2-methyl-2-(E)-butenyl 4-diphosphate + Hydrogen ion + NADPH => Water + NADPH + Isopentenyl pyrophosphate; enzyme: 4-hydroxy-3-methylbut-2-enyl diphosphate reductase (ispH)
8. Isopentenyl pyrophosphate <=> Dimethylallylpyrophosphate; enzyme: Isopentenyl-diphosphate Delta-isomerase (idi)
9. Dimethylallylpyrophosphate + Isopentenyl pyrophosphate => Pyrophosphate + Geranyl-PP; enzyme: Geranyltranstransferase (ispA)
10. Geranyl-PP + Isopentenyl pyrophosphate => Pyrophosphate + Farnesyl pyrophosphate; enzyme: Geranyltranstransferase (ispA)
11. Farnesyl pyrophosphate + 5 Isopentenyl pyrophosphate => 5 Pyrophosphate + Octaprenyl diphosphate; enzyme: Octaprenyl-diphosphate synthase (ispB)
12. 1-Hydroxy-2-methyl-2-(E)-butenyl 4-diphosphate + Hydrogen ion + NADPH => NADP + Water + Dimethylallylpyrophosphate; enzyme: 4-hydroxy-3-methylbut-2-enyl diphosphate reductase (ispH)

Pathway: Secondary metabolites: methylerythritol phosphate and polyisoprenoid biosynthesis (PW000958)